HHV1-ICP47 inhibition of MHC class I peptide antigen assembly via TAP1/TAP2 (Human-Herpesvirus)
Organism: Homo sapiens, Human alphaherpesvirus 1 strain 17
Type: Gene Ontology causal activity model
Gene products: TAP1, TAP2, TAPBP, US12

Activities:
1. molecular sequestering activity, enabled by US12 [direct assay: PMID 7760936]
   input: TAP1 [PMID 7760936]; TAP2 [PMID 7760936]
   occurs in: endoplasmic reticulum membrane [PMID 16835230]
   part of: symbiont-mediated suppression of host antigen processing and presentation of peptide antigen via MHC class I [PMID 7760936]
   directly negatively regulates (-) step 3 (TAP1 ABC-type peptide antigen transporter activity) [direct assay: PMID 7760936]; step 4 (TAP2 ABC-type peptide antigen transporter activity) [direct assay: PMID 7760936]

2. molecular adaptor activity, enabled by TAPBP [direct assay: PMID 17947644]
   input: TAP1 [PMID 10636848]
   occurs in: endoplasmic reticulum membrane [PMID 11884415]
   part of: peptide antigen assembly with MHC class I protein complex [PMID 10636848]
   directly positively regulates (+) step 3 (TAP1 ABC-type peptide antigen transporter activity) [direct assay: PMID 17947644]

3. ABC-type peptide antigen transporter activity, enabled by TAP1 [direct assay: PMID 25377891]
   peptide antigen (located in cytoplasm) => peptide antigen (located in endoplasmic reticulum lumen) [PMID 25377891]
   occurs in: endoplasmic reticulum membrane [PMID 11133832]
   part of: antigen processing and presentation of endogenous peptide antigen via MHC class I [PMID 11133832]
   directly positively regulates (+) step 4 (TAP2 ABC-type peptide antigen transporter activity) [direct assay: PMID 25377891]

4. ABC-type peptide antigen transporter activity, enabled by TAP2 [direct assay: PMID 25377891]
   peptide antigen (located in cytoplasm) => peptide antigen (located in endoplasmic reticulum lumen) [PMID 25377891]
   occurs in: endoplasmic reticulum membrane [PMID 22638925]
   part of: antigen processing and presentation of endogenous peptide antigen via MHC class I [PMID 8496691]